1'-hydroxy-1',2'-dihydro-beta,psi-caroten-4'-one (cpd32994) in ModelSEED biochemistry

formula C40H56O2, charge 0, mass 568.881; SMILES CC1=C(/C=C/C(C)=C/C=C/C(C)=C/C=C/C=C(C)/C=C/C=C(C)/C=C/C=C(\C)C(=O)CCC(C)(C)O)C(C)(C)CCC1; InChIKey CKMSQCJHPYGPMF-ZXYVVWQQSA-N

MetaCyc CPD-17301

Formed in:
- 1'-Hydroxy-gamma-carotene => 1'-hydroxy-1',2'-dihydro-beta,psi-caroten-4'-one (rxn47752)
Consumed in:
- S-Adenosyl-L-methionine + 1'-hydroxy-1',2'-dihydro-beta,psi-caroten-4'-one <=> S-Adenosyl-homocysteine + H+ + Thiothece-474 (rxn41943)